beauvericin
Mus musculus, Comparative Toxicogenomics Database, MeSH C004456

Effects on cell and tissue processes:
- beauvericin results in increased negative regulation of acetylcholine secretion, neurotransmission, in Diaphragm (PMID 26719372)
- beauvericin results in increased negative regulation of neuromuscular synaptic transmission, in Diaphragm (PMID 26719372)
- beauvericin affects regulation of twitch skeletal muscle contraction, in Diaphragm (PMID 26719372)
